Organism: Homo sapiens

Regulation collected from pathway and interaction resources:
MYC (Myc proto-oncogene protein) activates [this gene product] [SPIKE; PMID 17093053]
MYC (Myc proto-oncogene protein) induces transcription of [this gene product] [DoRothEA-A, HTRI, HTRIdb, RegNetwork, TFactS, TRED, DoRothEA confidence A; PMID 12747840, 12808131]
FOXP3 (Forkhead box protein P3) regulates transcription of [this gene product] [HTRIdb; PMID 20554955]
Binding partners, no direction known: ARPC3 [HPRD, SPIKE; PMID 16169070]

Intercellular roles and location: extracellular, intracellular, receptor

Target: LTA4H
Identifier: P09960
Protein name: Leukotriene A-4 hydrolase